Organism: Brachyspira hyodysenteriae (strain ATCC 49526 / WA1)

Member: Acyl carrier protein, gene acpP (BHWA1_02643), UniProt C0QYL1
  Location: Cytoplasm
  Function: Carrier of the growing fatty acid chain in fatty acid biosynthesis.
  Evidence for the pathway: by sequence model
Member: Trans-2-enoyl-CoA reductase [NADH], gene fabV (BHWA1_02011), UniProt C0QVH0, EC 1.3.1.44
  a 2,3-saturated acyl-CoA + NAD(+) = a (2E)-enoyl-CoA + NADH + H(+) [RHEA:18177]
  Evidence for the pathway: by sequence model

Pathway: fatty acid biosynthesis (lipid metabolism) in Brachyspira hyodysenteriae (strain ATCC 49526 / WA1).
